NrdR regulon
Agrobacterium tumefaciens str. C58 (Cereon), RegPrecise 3

Biological process: Deoxyribonucleotide biosynthesis
Effector: Deoxyribonucleotides
Regulator family: NrdR
Regulator locus tag: Atu1166
Regulog: NrdR - Rhizobiales
Regulator type: Transcription factor
Regulation mode: repressor
Size: 5 genes in 2 operons
Method: comparative genomics reconstruction; positions are relative to the first gene's start codon

Regulated operons:
Operon nrdH-nrdI-nrdE-nrdF
  Site: ATACTATATGTGGTGT at -534 (score 5)
  nrdH (Atu0068): Glutaredoxin-like protein NrdH, required for reduction of Ribonucleotide reductase class Ib
  nrdI (Atu0069): Ribonucleotide reductase stimulatory protein NrdI
  nrdE (Atu0070): Ribonucleotide reductase of class Ib (aerobic), alpha subunit (EC 1.17.4.1)
  nrdF (Atu0071): Ribonucleotide reductase of class Ib (aerobic), beta subunit (EC 1.17.4.1)
Operon nrdJ
  Sites: ACACAATATCTTGTGG at -416 (score 5); TCTCCATATTTAGCGT at -296 (score 4.6); ACACTATATATAGTAG at -170 (score 5.3); ACACGAGATACAGGGA at -137 (score 4.2)
  nrdJ (Atu1733): Ribonucleotide reductase of class II (coenzyme B12-dependent) (EC 1.17.4.1)
